GAS1
Type: protein
Organism: Homo sapiens
Identifier: P54826
Protein name: Growth arrest-specific protein 1

Curated causal relations that act on it:
1. DMTF1 (Cyclin-D-binding Myb-like transcription factor 1) represses the expression of GAS1 by transcriptional regulation (indirect).
  Evidence (PMID 19816943; Mus musculus, C-10 cell): Notably, amphiregulin (Areg), thrombospondin-1 (Tsp-1), JunB, Egr1, adrenomedullin (Adm), Bcl-3 and methyl-CpG binding domain protein 1 (Mbd1) were downregulated in the lungs from Dmp1-null mice while Gas1 and Ect2 genes were upregulated.